Current Diagnosis and Management of Primary Chylomicronemia
Current Diagnosis and Management of Primary Chylomicronemia. Hiroaki Okazaki, et al. J Atheroscler Thromb. 2021 Sep 1;28(9):883-904. PMC8532063, F1

Lipoprotein lipase (LPL) hydrolyzes triglycerides (TGs) in TG-rich lipoproteins (TGRLs), such as very low-density lipoproteins (VLDLs) and chylomicrons (CMs) to liberate free fatty acids (FFAs), which are utilized by peripheral tissues (e.g., muscle, heart, and adipose tissues). Activity of LPL is regulated by a quaternary structure (monomer/dimer/oligomer) as well as by multiple LPL-pathway proteins 210-212) . LMF1 is required for the synthesis of LPL in parenchymal cells of these peripheral tissues. GPIHBP1 is a transmembrane protein that tethers LPL on the endothelial cell surface to provide a platform for TG hydrolysis. GPIHBP1 captures LPL in the subendothelial (interstitial) space of peripheral tissues, transports LPL from the subendothelial surface to the luminal surface of endothelial cells by transcytosis, and anchors LPL on the luminal surface facing the bloodstream to facilitate lipolysis. For the hydrolytic activity of LPL, two apolipoproteins, apoC-II and apoA-V, are required. ApoC-II is necessary for the enzymatic activity of LPL. ApoA-V primarily enhances the interaction between TGRL and LPL by forming TGRL-apoA-V-GPIHBP1-LPL complex via its dual binding affinity to TGRL and GPIHBP1. Defects in LPL pathway proteins (LPL, LMF1, GPIHBP1, apoC-II, apoA-V) due to genetic mutations or autoantibodies cause primary chylomicronemia (PCM). LPL activity can be measured after releasing LPL from the luminal surface into the circulation by i.v. injection with heparin. Abbreviations: apoA-V, apolipoprotein A-V; apoC-II, apolipoprotein C-II; GPIHBP-1, glycosylphosphatidylinositol-anchored high-density lipoprotein-binding protein 1; LMF1, lipase maturation factor 1.

Text mining of the figure suggests these Homo sapiens genes: GPIHBP1, LPL, LMF1
Text mining of the figure suggests these Mus musculus genes: Gpihbp1, pl, Lpl, Lmf1
